MNXR138979: ascorbate:acceptor oxidoreductase

Reaction: Reduced acceptor (MNXM1102419) + 2 monodehydro-L-ascorbate radical (MNXM1106976) = 2 L-ascorbate (MNXM727871) + Acceptor (MNXM8975)
Not balanced or not checked.
Compounds:
- Reduced acceptor (MNXM1102419; keggC:C00030)
- monodehydro-L-ascorbate radical (MNXM1106976; chebi:59513), C6H6O6, charge -1, SMILES [O]C1=C([O-])C(=O)O[C@@H]1[C@@H](O)CO
- L-ascorbate (MNXM727871; chebi:38290), C6H7O6, charge -1, SMILES O=C1O[C@H]([C@@H](O)CO)C([O-])=C1O
- Acceptor (MNXM8975; keggC:C00028)
EC numbers: 1.14.-.-

The same reaction in each source database:
- KEGG R00645 (ascorbate:acceptor oxidoreductase): 2 Ascorbate + Acceptor <=> 2 Monodehydroascorbate + Reduced acceptor
